inorganic pyrophosphatase
KEGG ortholog K01507
Symbol: ppa
EC: 3.6.1.1

Pathways
- Oxidative phosphorylation (map00190)

Diseases
- Acute heart failure (H01631)

Functional classification
- Enzymes > 3. Hydrolases > 3.6  Acting on acid anhydrides > 3.6.1  In phosphorus-containing anhydrides > 3.6.1.1  inorganic diphosphatase

Genes in model organisms
- Homo sapiens (human): PPA2, PPA1
- Mus musculus (house mouse): Ppa1, Ppa2
- Saccharomyces cerevisiae (budding yeast): IPP1, PPA2
- Arabidopsis thaliana (thale cress): PPa1, PPa2, PPa3, PPa4, PPa5, PPa6
- Escherichia coli K-12 MG1655: ppa
- Rattus norvegicus (rat): Ppa1, Ppa2
- Danio rerio (zebrafish): ppa1a, ppa2, ppa1b
- Schizosaccharomyces pombe (fission yeast): ipp1, ceo2
- Oryza sativa japonica (Japanese rice): 107278964, 4325072, IPP, 4330852, 4337476, 4337608, 4338911, 4348583
- Mycobacterium tuberculosis H37Rv: ppa
- Pseudomonas aeruginosa PAO1: ppa
- Synechocystis sp. PCC 6803: ppa

Cross-references
- COG: COG0221
- GO: 0004427

References
- Navarro de la Sancha E et al. Characterization of two soluble inorganic pyrophosphatases from Arabidopsis thaliana. Plant Sci 172:796-807 (2007) doi:10.1016/j.plantsci.2006.12.011
- Tammenkoski M et al. An unusual, His-dependent family I pyrophosphatase from Mycobacterium tuberculosis. J Biol Chem 280:41819-26 (2005) doi:10.1074/jbc.M509489200
